Organism: Pseudomonas syringae pv. syringae (strain B728a)

Sub-pathway: S-adenosyl-L-methionine from L-methionine
Step 1 of 1: S-adenosylmethionine synthase, gene metK (Psyr_4794), UniProt Q4ZM01, EC 2.5.1.6
  L-methionine + ATP + H2O = S-adenosyl-L-methionine + phosphate + diphosphate [RHEA:21080]
  Cofactors: Mg(2+), K(+)
  Location: Cytoplasm
  Function: Catalyzes the formation of S-adenosylmethionine (AdoMet) from methionine and ATP. The overall synthetic reaction is composed of two sequential steps, AdoMet formation and the subsequent tripolyphosphate hydrolysis which occurs prior to release of AdoMet from the enzyme.
  Evidence for the pathway: by sequence model

Pathway: S-adenosyl-L-methionine biosynthesis (amino-acid biosynthesis) in Pseudomonas syringae pv. syringae (strain B728a).
